Caption: Raf activation signals through MEK/ERK pathway and Rb pathway. Activation of ERK leads to induction of CDK4/cyclin D activity and Rb phosphorylation. Raf-1 also binds and phosphorylates Rb leading to dissociation of E2F, and expression of genes involved in cell cycle progression, angiogenesis and tumor growth. Treatment with RRD-251 disrupts RB-Raf-1 interaction and prevents Rb phosphorylation and inhibits E2F-mediated transcription of S-phase genes.
Paper: Disrupting the Rb-Raf-1 Interaction: A potential therapeutic target for cancer. Rebecca K. Davis, et al. Drug News Perspect. ;21(6):331-335. PMC2800199, F1
Pathway figure: Disrupting the Rb-Raf-1 Interaction: A potential therapeutic target for cancer
